MiRNA Signature of Prion Induced Neurodegeneration
A miRNA Signature of Prion Induced Neurodegeneration. Reuben Saba, et al. PLoS One. 2008;3(11):e3652. PMC2575400, Figure 2

This diagram shows the direct (solid lines) and indirect (dashed lines) interactions reported for these putative target genes (grey shading) of miRNAs de-regulated in scrapie infection in mice. Biological network analysis was performed using Ingenuity Pathway Analysis (IPA).

Candidate Homo sapiens genes, from OCR of the figure and alias matching: SRP19, XBP1, KPNA3, CASP3, ETV6, UBE2G1, DAZAP2, CP, UBE2E3
